3-Hydroxybutyric Acid
Macaca mulatta, Comparative Toxicogenomics Database, MeSH D020155

Interactions in context:
- 3-Hydroxybutyric Acid inhibits the reaction [[Niacin results in decreased abundance of Fatty Acids, Nonesterified] which results in increased secretion of GH1 protein] (PMID 1890151)
